CD247
Type: protein
Organism: Homo sapiens
Identifier: P20963
Protein name: T-cell surface glycoprotein CD3 zeta chain

Curated causal relations that act on it:
1. LCK (Tyrosine-protein kinase Lck) up-regulates CD247 by phosphorylation.
  Evidence (PMID 8626561; Homo sapiens, T-lymphocyte): During tcr signaling, lck interacts with numerous molecules, including tcr-zeta. The binding of lck to the tyrosine-phosphorylated zeta chain of the tcr would serve to strengthen the interaction of the associated cd4 and the tcr complex, leading to increased avidity for the antigen-major histocompatibility protein complex.
2. PTPN22 (Tyrosine-protein phosphatase non-receptor type 22) down-regulates CD247 by dephosphorylation.
  Evidence (PMID 16461343; Homo sapiens, HEK-293 cell): T cell signaling is negatively regulated by the activity of protein-tyrosine phosphatases. Native ptpn22 dephosphorylated tcrzeta in vitro and in cells.
3. PTPN22 (Tyrosine-protein phosphatase non-receptor type 22) down-regulates the activity of CD247 by dephosphorylation.
  Evidence (PMID 16461343; Homo sapiens, HEK-293 cell): In vitro experiments with purified recombinant proteins demonstrated that PTPN22-D195A/C227S interacted directly with activated Lck, Zap70, and TCRzeta, confirming the initial substrate trap results. Native PTPN22 dephosphorylated Lck and Zap70 at their activating tyrosine residues Tyr-394 and Tyr-493, respectively, but not at the regulatory tyrosines Tyr-505 (Lck) or Tyr-319 (Zap70). Native PTPN22 also dephosphorylated TCRzeta in vitro and in cells, and its substrate trap variant co-immunoprecipitated with TCRzeta when both were coexpressed in 293T cells, establishing TCRzeta as a direct substrate of PTPN22.